Organism: Homo sapiens
General function: Involved in calcium ion binding
Specific function: May be involved in the calcium-dependent regulation of rhodopsin phosphorylation
Domains: efhand (PF00036)

Associated metabolites
Calcium

Gene Ontology
Function: ion binding; cation binding; metal ion binding; binding; calcium ion binding

References
PMID 15489334, PMID 8038222

Protein: Hippocalcin-like protein 1 (gene HPCAL1, UniProt P37235, HMDBP07735, locus 2p25.1); also called Calcium-binding protein BDR-1, HLP2, VILIP-3, Visinin-like protein 3